4-aminobenzoate biosynthesis III (MetaCyc pathway; reactions matched in BKMS-react)

1. [pABA synthase]-L-tyrosine + dioxygen + ammonium + reduced two electron carrier = [pABA synthase]-glycine + 4-aminobenzoate + H2O + oxidized electron carrier + H+
   enzyme:  (EC 1.3.3.M5)
   note: natural substrates, generic, protein
   ids: MetaCyc RXN-22468
Gene names in square brackets are Swiss-Prot proteins with that EC number.